A KEGG ortholog group

Pathways:
  DNA replication (map03030)
  Mismatch repair (map03430)
  Homologous recombination (map03440)

Functional classification:
  KEGG Orthology (KO) > Brite Hierarchies > Protein families: genetic information processing > DNA replication proteins
  KEGG Orthology (KO) > Brite Hierarchies > Protein families: genetic information processing > DNA repair and recombination proteins
  Enzymes > 2. Transferases > 2.7  Transferring phosphorus-containing groups > 2.7.7  Nucleotidyltransferases > 2.7.7.7  DNA-directed DNA polymerase
  DNA replication proteins > Prokaryotic type > DNA Replication Elongation Factors > Elongation factors (bacterial) > DNA polymerase III holoenzyme
  DNA repair and recombination proteins > Prokaryotic type > SSBR (single strand breaks repair) > MMR (mismatch excision repair) > DNA polymerase III holoenzyme

Name of this ortholog: DNA polymerase III subunit psi
KEGG ortholog K02344
Symbol: holD
EC: 2.7.7.7

Genes in model organisms:
  Escherichia coli K-12 MG1655: holD

Cross-references:
  COG: COG3050
  GO: 0003887

References:
  Xiao H et al. DNA polymerase III accessory proteins. III. holC and holD encoding chi and psi. J Biol Chem 268:11773-8 (1993) PMID:8389364
